# Cefozopran
KEGG drug group DG00588

## Class
- Antibacterial
- DG01710  beta-Lactam antibiotic
- DG01714  Cephalosporin skeleton group
- DG01488  Cephem
- DG01777  Fourth-generation cephalosporin
- DG01804  Oxyimino beta-lactam

## Members
- D01052  Cefozopran (INN)
- D02233  Cefozopran hydrochloride (JP18)  <JP>

## Comment
- ATC code: J01DE03
